Ortholog: heptose II phosphotransferase
KEGG ortholog K02850
Symbol: waaY, rfaY
EC: 2.7.1.-

## Pathways
Lipopolysaccharide biosynthesis (map00540)
Metabolic pathways (map01100)

## Functional classification
KEGG Orthology (KO) > Brite Hierarchies > Protein families: metabolism > Lipopolysaccharide biosynthesis proteins
Lipopolysaccharide biosynthesis proteins > Core region

## Genes in model organisms
Escherichia coli K-12 MG1655: waaY

## Cross-references
COG: COG0515

## References
Yethon JA et al. Involvement of waaY, waaQ, and waaP in the modification of Escherichia coli lipopolysaccharide and their role in the formation of a stable outer membrane. J Biol Chem 273:26310-6 (1998) PMID:9756860
